WAR1 regulon
Saccharomyces cerevisiae S288c, YEASTRACT+

Systematic name: YML076C
Product: War1p
Targets: 340 genes: 216 with DNA binding evidence, 132 with expression evidence, 8 with both
Sign: positive means that the factor raises the gene's expression

Chip-on-chip (direct evidence; Harbison 2004, PMID 15343339). Strain S288c. Condition: YPD medium; mid-log phase. Genes bound (13):
AHC2, YCR099C, EMA35, MSS116, REF2, POL5, MRPL9, DCG1, YNL011C, PYP1, RPC40, DBF20, AAR2

ChIP-exo (direct evidence; Rossi 2021, PMID 33692541). Strain BY4741. Condition: YPD medium, 25.C. Genes bound (203):
TEF2, CHA1, RPS14A, TVS1, SSB1, PRR2, ARF2, RPL35B, PSA1, GAL3, SNQ2, REG1, RAD28, YDR042C, BAP3, HEM12, RPS13, IPT1, CCT6, GTB1, YDR222W, HTA1, ADK1, EFT2, TRS31,
AGE1, API2, SNA2, GLY1, IES6, ANP1, UTR5, HYP2, MTC7, MCM3, GCN4, YEL008W, MIT1, TIR1, ARB1, PHM8, PIC2, RPS8B, SPR6, SLX8, RPL23B, STE2, BST1, GAT1, RPL2A,
QCR6, PHO4, YFR035C, CDC26, RPL1B, RPL28, RPL7A, PMA1, BRP1, YGR035C, CAX4, VPS62, BTN2, RPL24B, GPC1, HIP1, TDH3, YAP1802, MPC3, RPL8A, WSC4, ERG11, RPL42B, LIN1, ENO2,
CTR2, RPS4B, CSS1, GPP1, RPL34B, RPR2, YIR016W, RPS14B, RPS22A, CIS3, DAS1, PAM16, MHO1, TDH2, RPL43B, EFM3, RPS4A, YJR146W, BAT2, LOT5, FAS1, YKL097C, CWP2, TEF4, BLI1,
FBA1, YKR041W, UTH1, TPO1, ISA1, SSA2, ADE16, RPL15A, PDC1, CCW12, SLS1, RRN5, YLR159W, TOP3, YEF3, ECM38, EXG1, RPL26A, ILV5, FBP1, DIF1, CAR2, PHO84, YML122C, GTR1,
MIN4, YAP1, ADI1, YMR082C, ASC1, GID8, SSO2, ADD37, RAD14, ERG2, PFK2, YMR206W, SSB2, LEU4, RPL9B, ATO2, RPC34, BRE5, HXT17, MAN2, RPL25, TRM13, RPS19A, RPL18A, ZEO1,
MHF1, ADH1, RPL3, TMA46, ECM3, EFT1, ATG40, PDR5, STE4, RPL33B, DFR1, ENV9, SRL1, YOR268C, TYE7, PUT4, RPS12, ALD4, POC4, GIP3, ISU1, RPS6A, RPS9A, PDR12, LCL1,
SKS1, CIT3, GLN1, YPR064W, ROX1, TEF1, GRS2, NVJ2, ASN1, NCE102, CDC19, SSA1, EFB1, YAT1, RPS8A, YBL029C-A, FUS3, ACH1, RPL4A, BAP2, TAT1, YDR524C-B, YGR035W-A, YHR022C-A, YIR018C-A,
CMC4, YLR159C-A, YDR524W-C

lacZ - wt vs TF mutant (indirect evidence; Kren 2003, PMID 12588995). Strain S288c. Condition: were grown in SC medium to the logarithmic growth phase, shifted to pH 6.8 YPD, and stressed with 10 mM sorbate. Genes positively regulated (1):
PDR12

Microarray analysis - WT vs TF Deletion (indirect evidence; Reimand 2010, PMID 20385592). Strain BY4741; S288C; R1158. Condition: Standard YPD conditions Dataset ewxtracted from The Longhorn Array Database (LAD). Transcription factor gene deletion. Genes negatively regulated (26):
PHO5, YDL057W, VPS64, YDR222W, TOM1, KRE29, CDC26, YGL188C, COX4, OPI1, SPL2, LPX2, FPT1, ENT4, YLR232W, RSO55, YLR297W, SPO20, MSS1, RCH1, SRT1, ALD3, THO2, MLS1, YOR072W,
ROX1

Microarray analysis - WT vs TF Deletion (indirect evidence; Reimand 2010, PMID 20385592). Strain BY4741; S288C; R1158. Condition: Standard YPD conditions Dataset ewxtracted from The Longhorn Array Database (LAD). Transcription factor gene deletion. Genes positively regulated (31):
RAD23, SMB1, SEC4, YFR006W, PTR3, TIM21, ZPR1, MET28, BAT2, MRT4, RTT109, ICT1, WAR1, DPI35, RCE1, YRF1-6, ELA1, ZNG1, WHI2, NRT1, THI80, YTM1, NDD1, VIK1, PUS1,
SWI1, YPR123C, URN1, PTA1, SAS3, PIN4

RNA-seq - wt vs TF mutant (indirect evidence; Liang 2021, PMID 33356165). Strain BY4741. Condition: SC-Ura + 14 g/L isobutanol. Genes negatively regulated (14):
PHO89, ADY2, COS12, IMD3, IMD4, HOF1, YNL194C, PHM7, CRC1, YIG1, CSM4, VAR1, ACS1, YAT1

RNA-seq - wt vs TF mutant (indirect evidence; Liang 2021, PMID 33356165). Strain BY4741. Condition: SC-Ura + 50 g/L isopropanol. Genes negatively regulated (9):
YDR278C, COS12, YHL041W, YNL140C, YOL166W-A, YOR072W-B, YPL152W-A, YPR108W-A, ZOD1

RNA-seq - wt vs TF mutant (indirect evidence; Liang 2021, PMID 33356165). Strain BY4741. Condition: SC-Ura + 50 g/L isopropanol. Genes positively regulated (14):
YJR079W, YKR032W, YKR073C, YPL261C, ATP8, BI2, BI3, Q0255, YBR298C-A, YCR108C, YDR194W-A, FMP49, RDN5-1, RDN5-2

RNA-seq - wt vs TF mutant (indirect evidence; Liang 2021, PMID 33356165). Strain BY4741. Condition: SC-Ura + 14 g/L isobutanol. Genes positively regulated (41):
FES1, HSP78, PUG1, STR3, MUP1, BTN2, THI4, MPC3, PHO12, IMD2, POT1, SFC1, PCK1, RRT7, PDC5, MET2, MLS1, PFK27, RGS2, FIT3, ATG41, AI2, AI4, AI5_ALPHA, AI5_BETA,
ATP8, ATP6, COB, BI2, BI4, COX2, COX3, RDN5-6, RDN58-2, SCR1, 15S_RRNA, RDT1, RDN58-1, RDN5-3, RDN5-4, RDN5-5
